RHEA:35495: N-(4-aminobenzoyl)-L-glutamate + H2O = 4-aminobenzoate + L-glutamate

Participants:
- N-(4-aminobenzoyl)-L-glutamate: CHEBI:60903; formula C12H12N2O5, charge -2; SMILES Nc1ccc(C(=O)N[C@@H](CCC(=O)[O-])C(=O)[O-])cc1
- H2O [water]: CHEBI:15377; formula H2O, charge 0; SMILES O
- 4-aminobenzoate: CHEBI:17836; formula C7H6NO2, charge -1; SMILES Nc1ccc(C(=O)[O-])cc1
- L-glutamate [L-glutamate(1−)]: CHEBI:29985; formula C5H8NO4, charge -1; SMILES [NH3+][C@@H](CCC(=O)[O-])C(=O)[O-]
Reaction SMILES (left to right): NC1=CC=C(C(=O)N[C@@H](CCC(=O)[O-])C(=O)[O-])C=C1.[H]O[H]>>NC1=CC=C(C(=O)[O-])C=C1.[NH3+][C@@H](CCC(=O)[O-])C(=O)[O-]
Status: approved, chemically balanced.
Cross-references: EcoCyc RXN0-5040; MetaCyc RXN0-5040
Comment: Reaction catalyzed by p-aminobenzoyl-glutamate hydrolase (EC 3.5.1.-)

Literature: PMID:20190044
